MNXR200665: reaction in the MetaNetX namespace

Reaction: UDP + demethyl-5,6,7,8-tetrahydrocyanopterin + H(+) = UDP-alpha-D-glucuronate + 6-hydroxymethylpterin-beta-galactoside
Mass and charge balanced.
Compounds:
- UDP (MNXM1102128; chebi:58223), C9H11N2O12P2, charge -3, SMILES O=C1C=CN([C@@H]2O[C@H](COP(=O)([O-])OP(=O)([O-])[O-])[C@@H](O)[C@H]2O)C(=O)N1
- demethyl-5,6,7,8-tetrahydrocyanopterin (MNXM1560215; metacycM:CPD2PN3-4), C19H28N5O13, charge -1, SMILES NC1=NC2=C(NC(CO[C@@H]3O[C@H](CO[C@H]4O[C@H](C(=O)[O-])[C@@H](O)[C@H](O)[C@H]4O)[C@H](O)[C@H](O)[C@H]3O)CN2)C(=O)N1
- H(+) (MNXM1; mnx:PROTON), H, charge 1, SMILES [H+]
- UDP-alpha-D-glucuronate (MNXM1104890; chebi:58052), C15H19N2O18P2, charge -3, SMILES O=C1C=CN([C@@H]2O[C@H](COP(=O)([O-])OP(=O)([O-])O[C@H]3O[C@H](C(=O)[O-])[C@@H](O)[C@H](O)[C@H]3O)[C@@H](O)[C@H]2O)C(=O)N1
- 6-hydroxymethylpterin-beta-galactoside (MNXM1560214; metacycM:CPD2PN3-3), C13H21N5O7, charge 0, SMILES NC1=NC2=C(NC(CO[C@@H]3O[C@H](CO)[C@H](O)[C@H](O)[C@H]3O)CN2)C(=O)N1
EC numbers: 2.4.1

The same reaction in each source database:
- MetaCyc RXN2PN3-2: UDP-alpha-D-glucuronate + 6-hydroxymethylpterin-beta-galactoside => demethyl-5,6,7,8-tetrahydrocyanopterin + UDP + H+
